NUPR1 (Homo sapiens): relations recorded in Comparative Toxicogenomics Database
Gene-to-gene relations here were derived automatically, often by joining two papers through a shared chemical. They need not mean that one gene acts on the other.

NUPR1 changes the state of ADIPOQ [PMID 16822955, 24802182]; AGER [PMID 16822955, 19833897]; ALB [PMID 16313995, 16822955]; APOB [PMID 16822955, 19489629]; APOE [PMID 16822955, 24802182]; AZGP1 [PMID 16822955, 24802182]; BID [PMID 12388107, 16822955, 19587355]; C1R [PMID 16822955, 24802182]; C1S [PMID 16822955, 24802182]; CALU [PMID 16822955, 24802182]; CASP1 [PMID 16822955, 27783111, 35607288, 35961541]; CASP3 [PMID 16822955, 17309078, 18004065, 22524206, 23453443, 24349266 and 8 more]; CASP9 [PMID 16822955, 30431688]; CCL2 [PMID 16600694, 16822955, 17665966, 19158351, 22036992, 23329836 and 1 more]; CEACAM1 [PMID 16822955, 19924377]; CEBPA [PMID 16822955, 24376792]; CEBPB [PMID 16822955, 24376792]; CEBPD [PMID 16822955, 24376792]; CFL1 [PMID 16822955, 24802182]; CHD2 [PMID 16822955, 29042441]; COL1A1 [PMID 16822955, 24802182]; COL1A2 [PMID 16822955, 24802182]; COL3A1 [PMID 16822955, 24802182]; COL4A2 [PMID 16822955, 24802182]; COL5A1 [PMID 16822955, 24802182].
NUPR1 changes the state of COL6A1 [PMID 16822955, 24802182]; COL6A2 [PMID 16822955, 24802182]; CTSL [PMID 16822955, 24802182]; CXCL5 [PMID 16822955, 32613381]; CXCL8 [PMID 16822955, 17665966, 21682256, 35264022]; DAXX [PMID 14505347, 16822955]; EDN1 [PMID 16822955, 24376792]; ENO1 [PMID 16822955, 24802182]; ENO2 [PMID 16822955, 24802182]; EP300 [PMID 16822955, 25192544]; ERBB2 [PMID 16822955, 18655187]; FN1 [PMID 16320596, 16822955, 21829520, 24802182]; GCG [PMID 838844, 16822955]; GH1 [PMID 838844, 16822955]; GHRL [PMID 16822955, 28834253]; GPT [PMID 16822955, 37586544]; GSDMD [PMID 16822955, 35607288]; GSN [PMID 16822955, 24802182]; HBB [PMID 16822955, 25679220, 28911973]; HIBCH [PMID 16822955, 24802182]; HIF1A [PMID 16822955, 25192544]; HMGB1 [PMID 16822955, 19833897]; HNF4A [PMID 16822955, 17992261]; HP [PMID 16822955, 24802182]; HSP90AA1 [PMID 16822955, 18655187].
NUPR1 changes the state of HSP90B1 [PMID 16822955, 24802182]; HSPB1 [PMID 16822955, 24802182]; ICAM1 [PMID 15304054, 16822955]; IL18 [PMID 16822955, 34212273, 35607288]; IL1B [PMID 16822955, 19861503, 26341651, 30031708, 30802477, 31838053 and 4 more]; IL6 [PMID 14766238, 15304054, 15528032, 16822955, 17665966, 21682256 and 9 more]; INS [PMID 838844, 9032110, 10430617, 10967106, 15153144, 15531508 and 23 more]; IRS1 [PMID 10430617, 16822955]; JUN [PMID 16822955, 19833897, 28478229]; KCNMA1 [PMID 16822955, 21413024]; KCNMB1 [PMID 16822955, 21413024]; MAFA [PMID 16822955]; MAP1LC3B [PMID 31319114]; MAP3K5 [PMID 14505347, 16822955]; MMP1 [PMID 16822955]; MMP2 [PMID 16822955, 26179980]; MMP9 [PMID 16822955, 28478229]; MTOR [PMID 16822955]; NAMPT [PMID 16822955, 23536823]; NCOR1 [PMID 16822955, 33930463]; NR2F1 [PMID 16822955, 17992261]; PAIP2 [PMID 12820898, 16822955]; PARP1 [PMID 16822955, 17309078, 28478229]; PEBP1 [PMID 16822955, 24802182]; PIK3R1 [PMID 10430617, 16822955].
NUPR1 changes the state of PKM [PMID 16822955, 23086999]; PPARGC1A [PMID 16822955, 35445903]; PSMB5 [PMID 16822955, 24802182]; PTGDS [PMID 16822955, 24802182]; PTK2 [PMID 16822955, 17065336, 17309078, 18973755, 19767878, 19892008 and 9 more]; RELA [PMID 16822955, 19833897, 28478229, 33930463]; S100A12 [PMID 16822955, 19833897]; S100A8 [PMID 16822955, 19833897]; S100A9 [PMID 16822955, 24802182]; SELE [PMID 15304054, 16822955]; SERPINE1 [PMID 16320596, 16822955]; SERPINF1 [PMID 16822955, 24802182]; SHBG [PMID 16822955, 17992261]; SIRT1 [PMID 16822955, 24451382]; SLC2A5 [PMID 12820898, 16822955]; SOD1 [PMID 12626432, 16822955]; SOD2 [PMID 16822955, 17309078, 24802182]; SRI [PMID 16822955, 33930463]; TAGLN [PMID 16822955, 24802182]; TAS1R1 [PMID 16822955, 33992720]; TAS1R2 [PMID 16822955, 33992720]; TAS1R3 [PMID 16822955, 33992720]; TCF19 [PMID 16822955, 29042441]; TGFB1 [PMID 16822955, 17199790]; TIMP1 [PMID 16822955, 24802182].
NUPR1 changes the state of TNF [PMID 11726202, 16822955, 26341651, 30031708, 30802477, 31838053 and 4 more]; TNFRSF11B [PMID 16822955, 19924377]; TXN [PMID 16822955, 24802182]; UCHL3 [PMID 16822955, 24802182]; VCAM1 [PMID 15304054, 16822955]; VEGFA [PMID 12147617, 16822955]; VIM [PMID 16822955, 24802182]; XBP1 [PMID 16822955, 31022492]; XRCC5 [PMID 16822955, 22926048]; XRCC6 [PMID 16822955, 22926048]; YY1 [PMID 16822955, 35445903].
NUPR1 controls expression of ATF4 [PMID 16616335, 20022965]; ATG7 [PMID 31319114]; ATP6V0D1 [PMID 31319114]; CTSB [PMID 31319114]; DDIT3 [PMID 16616335]; LAMP1 [PMID 31319114]; TRIB3 [PMID 16616335]; XIAP [PMID 31699976].
NUPR1 controls production of C-peptide [PMID 16822955]; Glucose [PMID 16822955].
NUPR1 has its expression controlled by ALK [PMID 21233844]; MDK [PMID 21233844]; TGFB1 [PMID 30165855].
NUPR1 has its state changed by ALK [PMID 21233844]; AQP7 [PMID 11972053, 32406909]; AQP9 [PMID 11972053, 19341753, 32406909]; AS3MT [PMID 28537708, 32406909]; CTSL [PMID 23968587, 32406909]; GSTO1 [PMID 16930657, 32406909]; MDK [PMID 21233844]; PNP [PMID 12928150, 19248796, 32406909]; SLCO1B1 [PMID 16479312, 32406909].
NUPR1 is affected by 1-[(4-chlorophenyl)-phenylmethyl]-4-methylpiperazine [PMID 15342952]; 1-naphthyl isothiocyanate [PMID 17175557, 25380136]; 14-Deoxy-11,12-didehydroandrographolide [PMID 22101062]; 17beta-estradiol [PMID 19484750, 23019147, 23373633, 30165855]; 2,3,7,8-tetrachlorodibenzodioxine [PMID 15034205, 20106945, 21632981, 26290441, 29704546]; 3,3',5,5'-tetrabromobisphenol A [PMID 33476716]; 4-hydroxyphenyl retinamide [PMID 20022965]; 5-fluorouracil [PMID 16584549]; Arsenic Trioxide [PMID 19128835]; CH-223191 [PMID 29704546]; Citalopram [PMID 17567588]; Citalopram analog [PMID 17567588]; Copper [PMID 20971185]; Delta(9)-tetrahydrocannabinol [PMID 16616335, 16818650, 18454173, 19229996, 19509271, 21233844 and 1 more]; Lactic Acid [PMID 30851411]; N-acetyl-L-cysteine [PMID 31319114]; N-benzyloxycarbonyl-L-leucyl-L-leucyl-L-leucinal [PMID 31806706]; N-nitrosodiethylamine [PMID 21527772]; S-(1,2-dichlorovinyl)-L-cysteine [PMID 33725128, 35811015]; SR 144528 [PMID 16818650]; Tungsten carbide [PMID 18078969]; acrylamide [PMID 32763439]; aflatoxin B1 [PMID 21632981, 21641981]; all-trans-retinoic acid [PMID 16249480]; amiodarone [PMID 15342952, 17175557, 17567588].
NUPR1 is affected by amitriptyline [PMID 15342952, 17175557, 17567588]; arsenite(3-) [PMID 32076005, 32406909]; benzo[a]pyrene [PMID 15034205, 19770486, 20106945, 20127859, 20713471, 21632981 and 7 more]; beta-naphthoflavone [PMID 17175557]; bis(2-chloroethyl) sulfide [PMID 25102026]; bis(2-ethylhexyl) phthalate [PMID 31163220, 37536456]; bisphenol A [PMID 25181051, 29275510, 30903817, 30951980, 31601247, 32145629 and 1 more]; bortezomib [PMID 20022965]; cadmium atom [PMID 24376830, 31319114, 31738976, 35301059]; cannabidiol [PMID 21542829, 31699976, 33244087]; capsaicin [PMID 36044967]; chloropicrin [PMID 26352163]; chlorpromazine [PMID 15342952, 17175557]; cisplatin [PMID 27392435]; clomipramine [PMID 15342952, 17175557]; clozapine [PMID 15342952, 17175557]; cobalt atom [PMID 18078969]; copper(II) oxide [PMID 22077320]; cyclosporin A [PMID 19159671, 19770486, 20106945, 21632981, 22147139, 25562108]; doxepin [PMID 17567588]; doxorubicin [PMID 29803840]; erythromycin A [PMID 17175557]; ethyl methanesulfonate [PMID 23649840]; ethylparaben [PMID 37690743]; flecainide [PMID 15342952, 17175557].
NUPR1 is affected by fluoxetine [PMID 15342952, 17175557, 17567588]; fonofos [PMID 22847954]; formaldehyde [PMID 23649840]; gemcitabine [PMID 16397047]; haloperidol [PMID 17175557]; hydralazine [PMID 17183730]; imipramine [PMID 15342952, 17567588]; isoniazide [PMID 17175557]; ketoconazole [PMID 15342952, 17175557, 17567588]; leflunomide [PMID 28988120]; lipopolysaccharide [PMID 35811015]; loratadine [PMID 15342952, 17567588]; methyl methanesulfonate [PMID 23649840]; methylmercury chloride [PMID 23458150, 28001369, 34089799]; myriocin [PMID 16616335, 16818650]; naphthoquinone [PMID 23811387]; ofloxacin [PMID 17175557]; parathion [PMID 22847954]; pentamidine [PMID 15342952]; perfluorobutyric acid [PMID 36251517]; perfluorononanoic acid [PMID 32588087]; perfluorooctanoic acid [PMID 36251517]; perhexiline [PMID 17175557]; phenobarbital [PMID 17175557, 19159669, 19162173, 19482888, 23091169]; potassium chromate [PMID 22714537].
NUPR1 is affected by prothioconazole [PMID 35048155]; quercetin [PMID 21632981]; quinidine [PMID 17567588]; quinolin-8-ol [PMID 21632981]; resorcinol [PMID 22623647]; sertraline [PMID 15342952, 17567588]; silicon dioxide [PMID 25895662]; sodium arsenite [PMID 34032870, 37682722]; sotalol [PMID 17175557]; sunitinib [PMID 31533062]; tamoxifen [PMID 17175557, 17567588]; terbufos [PMID 22847954]; tetracycline [PMID 17175557]; thapsigargin [PMID 20022965]; thioridazine [PMID 15342952, 17175557]; valproic acid [PMID 17175557, 17183730, 23527032, 29154799]; zimeldine [PMID 15342952, 17175557].
NUPR1 is in a complex with G3BP1.